Pathway: bacteriochlorophyll biosynthesis (light-independent)
Organism: Chloroflexus aggregans (strain MD-66 / DSM 9485)

Class: Porphyrin-containing compound metabolism

Member: Light-independent protochlorophyllide reductase subunit B, gene bchB (Cagg_3480), UniProt B8G945, EC 1.3.7.7
  chlorophyllide a + oxidized 2[4Fe-4S]-[ferredoxin] + 2 ADP + 2 phosphate = protochlorophyllide a + reduced 2[4Fe-4S]-[ferredoxin] + 2 ATP + 2 H2O [RHEA:28202]
  Cofactors: [4Fe-4S] cluster
  Evidence for the pathway: by sequence model
Member: Light-independent protochlorophyllide reductase iron-sulfur ATP-binding protein, gene bchL (Cagg_3478), UniProt B8G943, EC 1.3.7.7
  chlorophyllide a + oxidized 2[4Fe-4S]-[ferredoxin] + 2 ADP + 2 phosphate = protochlorophyllide a + reduced 2[4Fe-4S]-[ferredoxin] + 2 ATP + 2 H2O [RHEA:28202]
  Cofactors: [4Fe-4S] cluster
  Function: Component of the dark-operative protochlorophyllide reductase (DPOR) that uses Mg-ATP and reduced ferredoxin to reduce ring D of protochlorophyllide (Pchlide) to form chlorophyllide a (Chlide). This reaction is light-independent. The L component serves as a unique electron donor to the NB-component of the complex, and binds Mg-ATP.
  Evidence for the pathway: by sequence model
